MITF
Type: protein
Organism: Homo sapiens
Identifier: O75030
Protein name: Microphthalmia-associated transcription factor

Curated causal relations that act on it:
1. SOX9 (Transcription factor SOX-9) up-regulates the activity of MITF by binding.
  Evidence (PMID 20530484; Mus musculus): BEST1 promoter activity was increased by SOX9 overexpression and decreased by siRNA-mediated SOX9 knockdown. SOX9 physically interacted with MITF and OTX2 and orchestrated synergistic activation of the BEST1 promoter with the paired SOX site playing essential roles.
2. GSK3A (Glycogen synthase kinase-3 alpha) up-regulates MITF by phosphorylation at Ser405 (QARAHGLsLIPSTGL).
  Evidence (PMID 10587587; Homo sapiens; The effect has been demonstrated using O75030-9): Glycogen synthase kinase 3 (gsk3) was found to phosphorylate ser298 in vitro, thereby enhancing the binding of mitf to the tyrosinase promoter
3. GSK3B (Glycogen synthase kinase-3 beta) stabilizes MITF by phosphorylation at Ser405 (QARAHGLsLIPSTGL), Ser419 (S-->N).
  Evidence (PMID 25605940; Homo sapiens, C32-TG cell): We also show that the MITF protein was stabilized by Wnt signaling, through the novel C-terminal GSK3 phosphorylations identified here.
4. GSK3B (Glycogen synthase kinase-3 beta) up-regulates the activity of MITF by phosphorylation at Ser405 (QARAHGLsLIPSTGL).
  Evidence (PMID 10587587; in vitro): Here, we show that Ser298, which locates downstream of the bHLHZip and was previously found to be mutated in individuals with WS2, plays an important role in MITF function. Glycogen synthase kinase 3 (GSK3) was found to phosphorylate Ser298 in vitro, thereby enhancing the binding of MITF to the tyrosinase promoter.
  Evidence (PMID 21873430; Homo sapiens, T-98G cell): Both MITF and USF1 were activated by glycogen synthase kinase (GSK) 3, with GSK3 phosphorylation sites on USF1 identified as the previously described activating site threonine 153 as well as serine 186.
5. PRKDC (DNA-dependent protein kinase catalytic subunit) up-regulates the activity of MITF by phosphorylation at Ser431 (S-->C).
  Evidence (PMID 38316520; Homo sapiens, melanoma cell): These results suggest that DNA-PK can target MITF-S325 for phosphorylation. In melanocytes and melanoma cells, MITF is rapidly phosphorylated by DNA-PK and interacts with NBS1–RAD50 but not MRE11, destabilizing the MRN complex.
6. CREB1 (Cyclic AMP-responsive element-binding protein 1) increases the expression of MITF by transcriptional regulation.
  Evidence (PMID 10841026): Therefore, the molecular steps linking cAMPto melanogenesis up-regulation appear currently better elucidated. cAMP activates PKA, and PKA phosphorylates and activates CREB which, when activated, binds to the CRE domain present in the microphthalmia promoter,thereby up-regulating its transcription.
7. POU3F2 (POU domain, class 3, transcription factor 2) increases the expression of MITF by transcriptional regulation.
  Evidence (PMID 18628967): We further demonstrate that BRN2 induces MITF transcription through a binding site located at −50/−36 of the MITF promoter
8. AKT1 (RAC-alpha serine/threonine-protein kinase) destabilizes MITF by phosphorylation at Ser516 (KTSSRRSsMSMEETE).
  Evidence (PMID 27702651; Homo sapiens, HEK-293T cell): We found that AKT phosphorylates MITF at S510. Phosphorylated MITF S510 enhances its affinity to TP53 and promotes CDKN1A expression. Phosphorylation of MITF by AKT induces its degradation
9. CLK4 (Dual specificity protein kinase CLK4) destabilizes MITF by phosphorylation at Tyr360 (ILKASVDyIRKLQRE).
  Evidence (PMID 35092699; Homo sapiens, KYSE-150 cell; done): Mechanistically, wild type CLK4 (WT-CLK4) but not kinase-dead CLK4-K189R mutant phosphorylated MITF at Y360. This modification promoted its interaction with E3 ligase COP1 and its K63-linked ubiquitination at K308/K372, leading to sequestosome 1 recognition and autophagic degradation.
10. ERK1/2 (protein family: MAPK3, MAPK1) down-regulates MITF by phosphorylation at Ser180 (PGSSAPNsPMAMLTL).
  Evidence (PMID 10673502; Homo sapiens; The effect has been demonstrated using O75030-9): The current study reveals that c-kit signaling triggers two phosphorylation events on mi, which up-regulate transactivation potential yet simultaneously target mi for ubiquitin-dependent proteolysis. The specific activation/degradation signals derive from mapk/erk targeting of serine 73the results suggested that s1p reduced melanin synthesis via s1p(3) receptor-mediated erk and rsk-1 activation, and subsequent mitf dual phosphorylation and degradation.
11. GSK3B (Glycogen synthase kinase-3 beta) destabilizes MITF by phosphorylation.
  Evidence (PMID 33875769; Homo sapiens): In the absence of Wnt and Wnt signalling GSK3β phosphorylates MITF, targeting MITF for proteasomal degradation.
12. Gbeta (protein family: GNB5, GNB3, GNB1, GNB2, GNB4) destabilizes MITF by phosphorylation.
  Evidence (PMID 10841026; inferred from 70% family members): More interestingly, ERK-dependent phosphorylation of MITF at Ser 73 is essential for MITF ubiquitinilation and degradation (87). Putting together all these findings, it can be proposed that MAPK activation inhibits melanogenesis due to an increased MITF degradation which is dependent on the MAPK-induced MITF phosphorylation and ubiquitinilation. In summary, although the phosphorylation of MITF at Ser73 increases its intrinsic transcriptional activity, this phosphorylation also targets MITF to the proteasome for its degradation. Consequently, the decrease in MITF levels leads to a down-regulation of melanogenic enzymes expression and to an inhibition of melanogenesis.
13. MAPK1 (Mitogen-activated protein kinase 1) down-regulates MITF by phosphorylation at Ser180 (PGSSAPNsPMAMLTL).
  Evidence (PMID 10673502; Homo sapiens; The effect has been demonstrated using O75030-9): The current study reveals that c-kit signaling triggers two phosphorylation events on mi, which up-regulate transactivation potential yet simultaneously target mi for ubiquitin-dependent proteolysis. The specific activation/degradation signals derive from mapk/erk targeting of serine 73the results suggested that s1p reduced melanin synthesis via s1p(3) receptor-mediated erk and rsk-1 activation, and subsequent mitf dual phosphorylation and degradation.
14. MAPK3 (Mitogen-activated protein kinase 3) destabilizes MITF by phosphorylation at Ser180 (PGSSAPNsPMAMLTL).
  Evidence (PMID 10841026): More interestingly, ERK-dependent phosphorylation of MITF at Ser 73 is essential for MITF ubiquitinilation and degradation (87). Putting together all these findings, it can be proposed that MAPK activation inhibits melanogenesis due to an increased MITF degradation which is dependent on the MAPK-induced MITF phosphorylation and ubiquitinilation. In summary, although the phosphorylation of MITF at Ser73 increases its intrinsic transcriptional activity, this phosphorylation also targets MITF to the proteasome for its degradation. Consequently, the decrease in MITF levels leads to a down-regulation of melanogenic enzymes expression and to an inhibition of melanogenesis.
15. RPS6K (protein family: RPS6KA5, RPS6KA4, RPS6KA3, RPS6KA2, RPS6KA1) down-regulates MITF by phosphorylation at Ser409 (HGLSLIPsTGLCSPD).
  Evidence (PMID 21749389; Homo sapiens; The effect has been demonstrated using O75030-9): The current study reveals that c-kit signaling triggers two phosphorylation events on mi, which up-regulate transactivation potential yet simultaneously target mi for ubiquitin-dependent proteolysis. The specific activation/degradation signals derive from mapk/erk targeting of serine 73, whereas serine 409 serves as a substrate for p90 rsk-1. An unphosphorylatable double mutant at these two residues is at once profoundly stable and transcriptionally inert.
  Evidence (PMID 10673502; Homo sapiens; The effect has been demonstrated using O75030-9): The current study reveals that c-kit signaling triggers two phosphorylation events on mi, which up-regulate transactivation potential yet simultaneously target mi for ubiquitin-dependent proteolysis. The specific activation/degradation signals derive from mapk/erk targeting of serine 73, whereas serine 409 serves as a substrate for p90 rsk-1. An unphosphorylatable double mutant at these two residues is at once profoundly stable and transcriptionally inert.
16. RPS6KA1 (Ribosomal protein S6 kinase alpha-1) down-regulates MITF by phosphorylation at Ser409 (HGLSLIPsTGLCSPD).
  Evidence (PMID 10673502; Homo sapiens; The effect has been demonstrated using O75030-9): The current study reveals that c-kit signaling triggers two phosphorylation events on mi, which up-regulate transactivation potential yet simultaneously target mi for ubiquitin-dependent proteolysis. The specific activation/degradation signals derive from mapk/erk targeting of serine 73, whereas serine 409 serves as a substrate for p90 rsk-1. An unphosphorylatable double mutant at these two residues is at once profoundly stable and transcriptionally inert.
  Evidence (PMID 21749389; Homo sapiens; The effect has been demonstrated using O75030-9): The current study reveals that c-kit signaling triggers two phosphorylation events on mi, which up-regulate transactivation potential yet simultaneously target mi for ubiquitin-dependent proteolysis. The specific activation/degradation signals derive from mapk/erk targeting of serine 73, whereas serine 409 serves as a substrate for p90 rsk-1. An unphosphorylatable double mutant at these two residues is at once profoundly stable and transcriptionally inert.
17. UBE2I (SUMO-conjugating enzyme UBC9) down-regulates MITF by ubiquitination at Lys308 (SEARALAkERQKKDN).
  Evidence (PMID 10673502; Homo sapiens): Furthermore, we identified lysine 201 as a potential ubiquitination site. A lysine to arginine mutation abolished mitf (k201r) degradation by hubc9 in vivo.